RHEA:44300: methylmalonyl-CoA + octadecanoyl-CoA + malonyl-CoA + 2 H(+) = 4-hydroxy-5-methyl-6-heptadecylpyran-2-one + 2 CO2 + 3 CoA

Left side:
- methylmalonyl-CoA [methylmalonyl-CoA(5−)]: CHEBI:59916; formula C25H35N7O19P3S, charge -5; SMILES CC(C(=O)[O-])C(=O)SCCNC(=O)CCNC(=O)[C@H](O)C(C)(C)COP(=O)([O-])OP(=O)([O-])OC[C@H]1O[C@@H](n2cnc3c(N)ncnc32)[C@H](O)[C@@H]1OP(=O)([O-])[O-]
- octadecanoyl-CoA [stearoyl-CoA(4−)]: CHEBI:57394; formula C39H66N7O17P3S, charge -4; SMILES CCCCCCCCCCCCCCCCCC(=O)SCCNC(=O)CCNC(=O)[C@H](O)C(C)(C)COP(=O)([O-])OP(=O)([O-])OC[C@H]1O[C@@H](n2cnc3c(N)ncnc32)[C@H](O)[C@@H]1OP(=O)([O-])[O-]
- malonyl-CoA [malonyl-CoA(5−)]: CHEBI:57384; formula C24H33N7O19P3S, charge -5; SMILES CC(C)(COP(=O)([O-])OP(=O)([O-])OC[C@H]1O[C@@H](n2cnc3c(N)ncnc32)[C@H](O)[C@@H]1OP(=O)([O-])[O-])[C@@H](O)C(=O)NCCC(=O)NCCSC(=O)CC(=O)[O-]
- 2 x H(+) [hydron]: CHEBI:15378; formula H, charge 1; SMILES [H+]
Right side:
- 4-hydroxy-5-methyl-6-heptadecylpyran-2-one: CHEBI:84255; formula C23H40O3, charge 0; SMILES CCCCCCCCCCCCCCCCCc1oc(=O)cc(O)c1C
- 2 x CO2 [carbon dioxide]: CHEBI:16526; formula CO2, charge 0; SMILES O=C=O
- 3 x CoA [coenzyme A(4−)]: CHEBI:57287; formula C21H32N7O16P3S, charge -4; SMILES CC(C)(COP(=O)([O-])OP(=O)([O-])OC[C@H]1O[C@@H](n2cnc3c(N)ncnc32)[C@H](O)[C@@H]1OP(=O)([O-])[O-])[C@@H](O)C(=O)NCCC(=O)NCCS
Reaction SMILES (left to right): CC(C(=O)[O-])C(=O)SCCNC(=O)CCNC(=O)[C@H](O)C(C)(C)COP(=O)([O-])OP(=O)([O-])OC[C@H]1O[C@@H](N2C=NC3=C2N=CN=C3N)[C@H](O)[C@@H]1OP(=O)([O-])[O-].CCCCCCCCCCCCCCCCCC(=O)SCCNC(=O)CCNC(=O)[C@H](O)C(C)(C)COP(=O)([O-])OP(=O)([O-])OC[C@H]1O[C@@H](N2C=NC3=C2N=CN=C3N)[C@H](O)[C@@H]1OP(=O)([O-])[O-].CC(C)(COP(=O)([O-])OP(=O)([O-])OC[C@H]1O[C@@H](N2C=NC3=C2N=CN=C3N)[C@H](O)[C@@H]1OP(=O)([O-])[O-])[C@@H](O)C(=O)NCCC(=O)NCCSC(=O)CC(=O)[O-].[H+].[H+]>>CCCCCCCCCCCCCCCCCC1=C(C)C(O)=CC(=O)O1.O=C=O.O=C=O.CC(C)(COP(=O)([O-])OP(=O)([O-])OC[C@H]1O[C@@H](N2C=NC3=C2N=CN=C3N)[C@H](O)[C@@H]1OP(=O)([O-])[O-])[C@@H](O)C(=O)NCCC(=O)NCCS.CC(C)(COP(=O)([O-])OP(=O)([O-])OC[C@H]1O[C@@H](N2C=NC3=C2N=CN=C3N)[C@H](O)[C@@H]1OP(=O)([O-])[O-])[C@@H](O)C(=O)NCCC(=O)NCCS.CC(C)(COP(=O)([O-])OP(=O)([O-])OC[C@H]1O[C@@H](N2C=NC3=C2N=CN=C3N)[C@H](O)[C@@H]1OP(=O)([O-])[O-])[C@@H](O)C(=O)NCCC(=O)NCCS
Status: approved, chemically balanced.

Enzymes curated in Swiss-Prot (1 proteins, 1 organisms):
- Mycobacterium tuberculosis (strain ATCC 25618 / H37Rv): pks11, Methyl-branched alkylpyrone synthesis polyketide synthase-like Pks11 (P9WPF3; physiological direction left-to-right; experimental; PMID:23615910)

Literature: PMID:23615910
